Organism: Mus musculus

Receptors in cell-cell communication lists:
- Nr1h2 (Oxysterols receptor LXR-beta): listed by MEBOCOST; metabolite receptor
- Nr1h3 (Oxysterols receptor LXR-alpha): listed by MEBOCOST; metabolite nuclear receptor

Ligand: Desmosterol